Iodoacetamide
Homo sapiens, Comparative Toxicogenomics Database, MeSH D007460

Iodoacetamide results in decreased activity of protein:
- NAT1, NAT2 (PMID 22835378)
- F13A1 (PMID 15618543)
- FUT8 (PMID 12770769)

Iodoacetamide results in increased expression of protein:
- KEAP1, NFE2L2 (PMID 27358234)

Iodoacetamide results in increased cleavage of protein:
- F11 (PMID 6604052)

Interactions in context:
- Iodoacetamide inhibits the reaction [diallyl trisulfide results in decreased phosphorylation of AKT1 protein] (PMID 33751676)
- Iodoacetamide inhibits the reaction [sulforaphane results in increased metabolism of KEAP1 protein] (PMID 21391649)
- Iodoacetamide promotes the reaction [OSM protein binds to LTBR protein] (PMID 37193757)
- Acetyl Coenzyme A inhibits the reaction [Iodoacetamide results in decreased activity of NAT1 protein] (PMID 22835378)
- Iodoacetamide inhibits the reaction [diallyl trisulfide results in decreased expression of SOX2 protein] (PMID 33751676)
- Iodoacetamide inhibits the reaction [CD 437 results in increased cleavage of SP1 protein] (PMID 9343396)

Effects on cell and tissue processes:
- Iodoacetamide affects cellular response to stress, in Skin, Cell Line, Tumor (PMID 3093479)
- Iodoacetamide affects mannosylation, in Skin, Cell Line, Tumor (PMID 3667605)
- Iodoacetamide affects oligosaccharide-lipid intermediate biosynthetic process, in Skin, Cell Line, Tumor (PMID 3667605)
- Iodoacetamide inhibits the reaction [diallyl trisulfide results in increased positive regulation of hydrogen sulfide biosynthetic process], in Thyroid Gland, Cell Line, Tumor (PMID 33751676)
- Iodoacetamide affects response to stress, in Skin, Cell Line, Tumor (PMID 3667605)
